Automatic matches of the figure's words to Homo sapiens gene names (unchecked): AXL, MERTK, TREM2

Caption: Intercellular communication of hepatocyte ApopBDs with liver resident cells. We observed from the review of the literature that: (1) Surviving hepatocytes use ASGPR for uptake of hepatocyte ApopBDs, which propagate death signals, proinflammatory miRNA 122, and lipotoxic cargoes to them. (2) KCs internalize hepatocyte ApopBDs through merTK, TIM4, and TREM2, which contain DNA CpG motifs that induce inflammatory changes via the NLRP3 pathway. This internalization also releases FasL and TNFα, perpetuating inflammation and hepatocyte apoptosis. (3) HSCs use the Axl receptors for the uptake of hepatocyte ApopBDs. Internalization of ApopBDs by HSCs has been observed. Hepatocyte-specific factors in ApopBDs elicit significant phenotypic changes in HSCs via the ROS-ERK1/2-IL-6 and JAK-STAT3 pathways. (4) Scavenger-receptor-rich liver sinusoidal endothelial cells internalize DAMPs and PAMPs-containing hepatocyte ApopBDs, which stimulate inflammatory changes. All these events described how the crosstalk between hepatocyte ApopBDs and liver resident cells contributes to liver injury
Paper: Hepatocyte-Derived Apoptotic Bodies as Pathological Intercellular Messengers in the Liver. Moses New-Aaron, et al. Biomolecules. 2026 Feb;16(2). PMC12938111, F2
Pathway figure: Intercellular communication of hepatocyte ApopBDs with liver resident cells
